Cytochrome bf complex

Organism: Solanum lycopersicum

Reactions catalysed:
4 Electron => Plastocyanin, chloroplastic + Hydrogen Ion

Subunits:
Cytochrome b6 (petB, UniProt Q2MI71). Component of the cytochrome b6-f complex, which mediates electron transfer between photosystem II (PSII) and photosystem I (PSI), cyclic electron flow around PSI, and state transitions.
Cytochrome b6-f complex subunit 4 (petD, UniProt Q2MI70). Component of the cytochrome b6-f complex, which mediates electron transfer between photosystem II (PSII) and photosystem I (PSI), cyclic electron flow around PSI, and state transitions.
Cytochrome f (petA, UniProt Q2MI87). Component of the cytochrome b6-f complex, which mediates electron transfer between photosystem II (PSII) and photosystem I (PSI), cyclic electron flow around PSI, and state transitions.
Cytochrome b6-f complex iron-sulfur subunit (Solyc12g005630.1, UniProt K4DBA1), EC 1.10.9.1
Cytochrome b6-f complex subunit 8 (petN, UniProt Q2MIA7). Component of the cytochrome b6-f complex, which mediates electron transfer between photosystem II (PSII) and photosystem I (PSI), cyclic electron flow around PSI, and state transitions.
Cytochrome b6-f complex subunit 5 (petG, UniProt Q2MI81). Component of the cytochrome b6-f complex, which mediates electron transfer between photosystem II (PSII) and photosystem I (PSI), cyclic electron flow around PSI, and state transitions. PetG is required for either the stability or assembly of the cytochrome b6-f complex.